Regulon: FabR regulon
Organism: Idiomarina loihiensis L2TR
Source: RegPrecise 3
Regulator type: Transcription factor
Regulation mode: repressor
Size: 4 genes in 4 operons
Method: comparative genomics reconstruction; positions are relative to the first gene's start codon
Biological process: Fatty acid biosynthesis
Effector: Unsaturated acyl-ACP; Unsaturated acyl-CoA
Regulator family: TetR
Regulator locus tag: IL0277
Regulog: FabR - Alteromonadales

Regulated operons:
- OLE1. Site: AGCGTACAGGTGTACGCT at -59 (score 6.5). Genes: OLE1 (IL0278): Fatty acid desaturase (EC 1.14.19.1).
- fabR. Site: AGCGTACACCTGTACGCT at -112 (score 6.5). Genes: fabR (IL0277): Unsaturated fatty acid biosythesis repressor FabR, TetR family.
- fabA. Site: GGCGTACAGTTGTACGCT at -59 (score 6). Genes: fabA (IL1287): 3-hydroxydecanoyl-[acyl-carrier-protein] dehydratase (EC 4.2.1.60).
- psrA. Site: AGCGAACACTTGCACGCT at -72 (score 5.6). Genes: psrA (IL0918): Predicted transcriptional regulator for fatty acid degradation PsrA, TetR family.
